Target: SUMO2
Organism: Homo sapiens
Identifier: P61956
Protein name: Small ubiquitin-related modifier 2

Regulation collected from pathway and interaction resources:
1. RNF4 (E3 ubiquitin-protein ligase RNF4) inhibits SUMO2 [BioGRID, HINT, Lit-BM-17, SIGNOR; PMID 20943951, 18408734, 21252943, 22661230, 23086935, 23530056, 23560854, 24151981, 24844634, 24969970, 26950370, 29120074, 31087003, 32733036, 32786267, 25533185]
2. RNF111 (E3 ubiquitin-protein ligase Arkadia) inhibits SUMO2 [HINT, SIGNOR; PMID 23086935, 23530056, 23751493]
3. SENP3 (Sentrin-specific protease 3) inhibits SUMO2 [BioGRID, HINT, HPRD, Lit-BM-17, SPIKE; PMID 11029585, 19394292]
4. KALRN (Kalirin) acts on SUMO2 [HPRD, PhosphoPoint; PMID 16620772]
5. Signalling regulators without a cited paper, each activates SUMO2: AR, UBA5 [Wang]
6. MTA1 (Metastasis-associated protein MTA1) induces transcription of SUMO2 [ExTRI, TRRUST; PMID 21965678]
7. MYC (Myc proto-oncogene protein) induces transcription of SUMO2 [TFactS; PMID 11085504]
8. Binding partners, no direction known: ATF7IP [HINT, LMPID; PMID 18842587, 19394292, 32786267, 16524884]; CHAF1A [HINT, Lit-BM-17; PMID 19919826, 32786267]; CHD3 [HINT, HPRD, IntAct, Lit-BM-17, SPIKE; PMID 32786267, 16169070, 15383276, 21900206, 16713569]; DAXX [HINT, LMPID, Lit-BM-17; PMID 16475184, 17081986, 19394292, 21383010, 22578841, 28851805, 32786267, 19106612]; DNM1L [BioGRID, HINT; PMID 23524851, 32786267]; EEF1G [HINT, Lit-BM-17, SPIKE; PMID 19394292, 32786267, 16169070, 17145710]; LEF1 [Cui2007, HPRD, SPIKE, Wang; PMID 11731474]; MAF1 [HPRD, SPIKE; PMID 16169070]; MTA1 [HINT, LMPID; PMID 19394292, 32786267, 21965678]; NPM1 [HINT, SPIKE; PMID 18259216, 32786267]; PELP1 [HINT, Lit-BM-17; PMID 19394292, 21326211, 32786267, 16169070]; PIAS1 [HINT, Lit-BM-17; PMID 16524884, 18806873, 19217413, 19394292, 22578841]; PIAS2 [HINT, Lit-BM-17; PMID 16524884, 19217413, 19394292, 22578841, 32786267]; PIAS3 [HINT, Lit-BM-17; PMID 16524884, 19217413]; PIAS4 [HINT, HPRD, Lit-BM-17, SPIKE; PMID 16524884, 19394292, 22578841, 32786267, 15383276, 16713569]; RANGAP1 [HINT, HPRD, SPIKE; PMID 17099698, 17099700, 22194619, 26524494, 32786267, 34795231, 16620772, 9556629, 16189514]; SAE1 [HINT, HPRD; PMID 32786267, 35271311, 16620772]; SENP1 [DIP, HINT, HuRI, IntAct, Lit-BM-17; PMID 17099698, 16553580, 17000875, 22878415, 32296183]; SENP2 [DIP, HINT, IntAct, Lit-BM-17; PMID 17099700, 19394292, 24424631, 25416956]; SENP6 [BioGRID, HINT; PMID 21148299, 17000875]; SETDB1 [HINT, HPRD, Lit-BM-17, SPIKE; PMID 19394292, 32786267, 15383276, 16713569, 21900206]; SP100 [HINT, HPRD, HuRI, Lit-BM-17; PMID 16524884, 17000644, 21988832]; SRRT [HINT, SPIKE; PMID 32786267, 16169070]; SUMO2 [HINT, HPRD, Lit-BM-17; PMID 19394292, 24844634, 11451954]; TDG [HINT, HPRD, Lit-BM-17; PMID 16524884, 16626738, 19394292, 11889051, 16620772]; TDP2 [LMPID, Lit-BM-17; PMID 16524884]; TRIM63 [HPRD, Lit-BM-17; PMID 11283016]; UBE2I [BioGRID, HINT, HPRD, IntAct, Lit-BM-17, SPIKE; PMID 30201799, 11451954, 16524884, 17491593, 17938407, 21949651, 22194619, 22578841, 23871147, 24969970, 26524494, 28784659, 30574775, 31056421, 32786267, 33961781, 12924945, 16620772, 26496610, 16713569]; UIMC1 [BioGRID, HINT, Lit-BM-17; PMID 26719330, 22689573, 32786267, 23211528]; USP25 [HINT, HuRI, IntAct; PMID 18538659, 28538147, 25416956, 32296183]
9. Binding partners, no direction known: USP28 [HINT, Lit-BM-17; PMID 19615732, 26268556]; USP7 [BioGRID, HINT; PMID 33006472, 26950370, 32786267]; USPL1 [HINT, Lit-BM-17; PMID 22878415, 37712884, 21988832]; VIM [HPRD, Lit-BM-17, SPIKE; PMID 16169070, 21900206]; ZBTB33 [HINT, HuRI; PMID 19394292, 32786267]; ZMYM2 [HINT, Lit-BM-17; PMID 16524884, 18806873, 19394292, 25133527, 32786267]; ZNF496 [HINT, HuRI; PMID 19394292]

Intercellular roles and location: intracellular